A biochemical reaction

[Equation]
1,4-alpha-D-Glucan(n) + Sucrose <=> 1,4-alpha-D-Glucan(n+1) + D-Fructose

[Compounds]
  D-Fructose (C00095, C6H12O6)

This reaction is sucrose:1,4-alpha-D-glucan 4-alpha-D-glucosyltransferase.
KEGG reaction R06052

[Enzymes]
  amylosucrase (EC 2.4.1.4)

[Comment]
  Same as: R01823
